Caption: The miR167 directed pha-siRNA regulatory pathway is shown as indicated. The blue arrows and lines show the regulatory pathway of pha-siRNA s produced from ARF2, while the dark orange arrows and lines show the regulatory pathway of cis-cleavage by nonpha-siRNA, siR1697. The broken green and dark blue arrows show two potential auto-regulated pathway of Auxin by phased and non-phased siRNAs. The colors in the boxes from left to right represent the Z-score of expression values of sRNAs in the leaf, flower and boll, respectively. ARF (2): Auxin response factor (2); SNRP: small nucleolar RNA-associated protein; SFS: Splicing factor subunit; KC: kafirin cluster; PI-PLC: PI-PLC X domain-containing protein; SmLP: snRNA-associated Sm-like protein; HAL: PAP-specific phosphatase HAL2-like family protein; BG: Beta-galactosidase; GT: Glycosyltransferase; KFP: Kinase family protein; PSI: Photosystem I chain III family protein; GRF: GRF1-INTERACTING FACTOR 2 family protein; ARO: ARO1-like protein; CHLII: hlorophyll A/B binding protein; NEB: Neurobeachin; RIP: 60S ribosomal protein L5.
Paper: The Complexity of Posttranscriptional Small RNA Regulatory Networks Revealed by In Silico Analysis of Gossypium arboreum L. Leaf, Flower and Boll Small Regulatory RNAs. Hongtao Hu, et al. PLoS One. 2015;10(6):e0127468. PMC4466472, F9
Pathway figure: The Complexity of Posttranscriptional Small RNA Regulatory Networks Revealed by In Silico Analysis of Gossypium arboreum L. Leaf, Flower and Boll Small Regulatory RNAs
